LASTR (Homo sapiens): relations recorded in Comparative Toxicogenomics Database

LASTR is affected by BKM120 [PMID 36139627]; Didecyldimethylammonium [PMID 32763356]; sotorasib [PMID 36139627]; trametinib [PMID 36139627].